Organism: Pseudomonas aeruginosa PAO1
Location: Cytoplasmic
General function: cellular protein metabolic process
Specific function: aminopeptidase activity

Gene Ontology:
Function: aminopeptidase activity
Process: cellular protein metabolic process

Protein: methionine aminopeptidase MAP; peptidase M (map, PA3657)